CRABP1 (cellular retinoic acid binding protein 1)
Signalling relations curated in SPIKE. Organism: Homo sapiens.

- Upstream: ZBTB16 regulates (effect not stated) CRABP1 by transcription regulation [Guidez 2007, PMID 18000064]
- Interacts with: MPP3 (IP) [PMID 16169070]